MNXR135436: rubredoxin:superoxide oxidoreductase

Reaction: superoxide + Reduced rubredoxin = H2O2 + Oxidized rubredoxin
Not balanced or not checked.
EC numbers: 1.15.1.2 (superoxide reductase)

The same reaction in each source database:
- ModelSEED rxn06958 (rubredoxin:superoxide oxidoreductase; R05743): 2 H+ + O2- + Reduced rubredoxin = H2O2 + Oxidized rubredoxin
- ModelSEED rxn33644 (rubredoxin:superoxide oxidoreductase; rxn894_x): 2 H+ + O2- + Reduced rubredoxin = H2O2 + Oxidized rubredoxin
